# APP-TOMM40 complex

Organism: Homo sapiens

## Subunits
Amyloid beta A4 protein (APP, UniProt P05067). N-APP binds TNFRSF21 triggering caspase activation and degeneration of both neuronal cell bodies (via caspase-3) and axons (via caspase-6)
Mitochondrial import receptor subunit TOM40 homolog (TOMM40, UniProt O96008). Channel-forming protein essential for import of protein precursors into mitochondria.